USP22-SAGA complex
Homo sapiens, CORUM

The authors did not specify ADA2, but according to PMID:26468280 the subunit of the SAGA complex is ADA2B.

Synonyms: hSAGA transcriptional cofactor complex; SAGA transcription coactivator HAT complex; Histone acetyltransferase complex USP22-SAGA
Functions: histone acetyltransferase activity; nucleus; mRNA transcription; regulation of cell cycle process; histone deubiquitinase activity; H4 histone acetyltransferase complex
Disease: USP22 is a cancer stem cell marker and is required for the biological activity of the MYC oncoprotein.
Cell line: H1299 cells (lung cancer cell line)
Purification: affinity chromatography technology
Reference: PMID 18206973

Subunits (8):
- ATXN7L3 (ataxin 7 like 3): Ataxin-7-like protein 3
- KAT2A (lysine acetyltransferase 2A): Histone acetyltransferase KAT2A
- TADA2B (transcriptional adaptor 2B): Transcriptional adapter 2-beta
- TADA3 (transcriptional adaptor 3): Transcriptional adapter 3
- TAF10 (TATA-box binding protein associated factor 10): Transcription initiation factor TFIID subunit 10
- TAF9B (TATA-box binding protein associated factor 9b): Transcription initiation factor TFIID subunit 9B
- TRRAP (transformation/transcription domain associated protein): Transformation/transcription domain-associated protein
- USP22 (ubiquitin specific peptidase 22): Ubiquitin carboxyl-terminal hydrolase 22
